JWS Online model sen1-2


The SBML for this model was obtained from the BioModels database (BioModels ID: BIOMD0000000495) Biomodels notes: Figure 4d (SerE = 0.0001microM) of the reference publication, which lists the distribution of reaction fluxes are reproduced here using Copasi v4.11 (build 64). JWS Online curation: This model was curated by reproducing the figures as described in the BioModels Notes. No additional changes were made.

Abstract
BACKGROUND: Plasmodium is the causal parasite of malaria, infectious disease responsible for the death of up to one million people each year. Glycerophospholipid and consequently membrane biosynthesis are essential for the survival of the parasite and are targeted by a new class of antimalarial drugs developed in our lab. In order to understand the highly redundant phospholipid synthethic pathways and eventual mechanism of resistance to various drugs, an organism specific kinetic model of these metabolic pathways need to be developed in Plasmodium species.
RESULTS: Fluxomic data were used to build a quantitative kinetic model of glycerophospholipid pathways in Plasmodium knowlesi. In vitro incorporation dynamics of phospholipids unravels multiple synthetic pathways. A detailed metabolic network with values of the kinetic parameters (maximum rates and Michaelis constants) has been built. In order to obtain a global search in the parameter space, we have designed a hybrid, discrete and continuous, optimization method. Discrete parameters were used to sample the cone of admissible fluxes, whereas the continuous Michaelis and maximum rates constants were obtained by local minimization of an objective function.The model was used to predict the distribution of fluxes within the network of various metabolic precursors.The quantitative analysis was used to understand eventual links between different pathways. The major source of phosphatidylcholine (PC) is the CDP-choline Kennedy pathway.In silico knock-out experiments showed comparable importance of phosphoethanolamine-N-methyltransferase (PMT) and phosphatidylethanolamine-N-methyltransferase (PEMT) for PC synthesis.The flux values indicate that, major part of serine derived phosphatidylethanolamine (PE) is formed via serine decarboxylation, whereas major part of phosphatidylserine (PS) is formed by base-exchange reactions.Sensitivity analysis of CDP-choline pathway shows that the carrier-mediated choline entry into the parasite and the phosphocholine cytidylyltransferase reaction have the largest sensitivity coefficients in this pathway, but does not distinguish a reaction as an unique rate-limiting step.
CONCLUSION: We provide a fully parametrized kinetic model for the multiple phospholipid synthetic pathways in P. knowlesi. This model has been used to clarify the relative importance of the various reactions in these metabolic pathways. Future work extensions of this modelling strategy will serve to elucidate the regulatory mechanisms governing the development of Plasmodium during its blood stages, as well as the mechanisms of action of drugs on membrane biosynthetic pathways and eventual mechanisms of resistance.

0.001 metre^(3.0) dimensionless
16.6666666666667 metre^(-3.0) mole second^(-1.0) dimensionless
1000.0 metre^(-3.0) mole dimensionless
0.0166666666666667 second^(-1.0) dimensionless
1.0 mole
Compartments (id, dimensions, size)
mw81b30d38_6ef3_4391_b826_e6c3cc210196 unnamed 3.0 1.0
Species (id, initial quantity, compartment)
mw08818dfe_fb12_45cc_8c1d_d965f142d0ce EtnE 0.0 mw81b30d38_6ef3_4391_b826_e6c3cc210196 (unnamed)
mw15abaa48_d7d0_4845_ae04_c573d289d495 Ser 0.0 mw81b30d38_6ef3_4391_b826_e6c3cc210196 (unnamed)
mw73259e20_240e_4f3a_b2e0_9ca248658898 SerE 0.0001 mole/<compartment size units> mw81b30d38_6ef3_4391_b826_e6c3cc210196 (unnamed)
mw812f63db_4cb0_40ad_b92b_9874be969dfe Cho 0.0 mw81b30d38_6ef3_4391_b826_e6c3cc210196 (unnamed)
mw849ed3fd_87d9_44d2_9f3e_4d631b900d41 PEtn 0.0 mw81b30d38_6ef3_4391_b826_e6c3cc210196 (unnamed)
mw8796c919_9251_4970_8f87_0bca9ecfeb5c Etn 0.0 mw81b30d38_6ef3_4391_b826_e6c3cc210196 (unnamed)
mw919f8a86_e702_4b24_9cd7_adad694fcf9b ChoE 5e-05 mole/<compartment size units> mw81b30d38_6ef3_4391_b826_e6c3cc210196 (unnamed)
mwcb834e43_dc57_45ae_9452_f4c10955caf1 PCho 0.0 mw81b30d38_6ef3_4391_b826_e6c3cc210196 (unnamed)
mwee54b5b4_b8c0_41df_8dda_5b160c5e10a5 PC 0.0 mw81b30d38_6ef3_4391_b826_e6c3cc210196 (unnamed)
mwf166ad55_4ff0_49fb_95d2_b657ad7653d5 PE 0.0 mw81b30d38_6ef3_4391_b826_e6c3cc210196 (unnamed)
mwfcfaf604_14d4_47a6_b021_226d1fb5497c PS 0.0 mw81b30d38_6ef3_4391_b826_e6c3cc210196 (unnamed)

Reactions (id, equation, then rate law)
mw106407fc_e33f_45aa_b5ae_258bd4790633 R11 mwf166ad55_4ff0_49fb_95d2_b657ad7653d5 > mwfcfaf604_14d4_47a6_b021_226d1fb5497c

mw5ffad843_5f02_419d_ba99_6e1f9b7e6b7b * mwf166ad55_4ff0_49fb_95d2_b657ad7653d5 / (mw3046ca21_42a2_4a4b_89c4_9d6ca3d927c5 + mwf166ad55_4ff0_49fb_95d2_b657ad7653d5)
mw155447fb_ce5b_4ba2_bd74_434951481a78 R2 mw15abaa48_d7d0_4845_ae04_c573d289d495 > mwfcfaf604_14d4_47a6_b021_226d1fb5497c

mw7ce1b6a3_e65e_4aaa_9c32_aeefb420f0ea * mw15abaa48_d7d0_4845_ae04_c573d289d495 / (mw85485398_9f97_408c_bca6_90f0a8377eae + mw15abaa48_d7d0_4845_ae04_c573d289d495)
mw15bb92b6_4cff_4a41_b815_c1d904618e57 R10 mwee54b5b4_b8c0_41df_8dda_5b160c5e10a5 > mwfcfaf604_14d4_47a6_b021_226d1fb5497c

mwf7d1ff9f_1734_4232_9a96_037b31b193b0 * mwee54b5b4_b8c0_41df_8dda_5b160c5e10a5 / (mw7d57aa6b_1bfb_4472_b555_919263d9eaf9 + mwee54b5b4_b8c0_41df_8dda_5b160c5e10a5)
mw185e644d_6f10_499f_a3a6_5a47d7ba2eef R16 mw812f63db_4cb0_40ad_b92b_9874be969dfe > mwcb834e43_dc57_45ae_9452_f4c10955caf1

mwff26437c_166b_4946_ad35_f13df6145780 * mw812f63db_4cb0_40ad_b92b_9874be969dfe / (mw284c519a_cc2b_4a98_99ce_5a4471af99e1 + mw812f63db_4cb0_40ad_b92b_9874be969dfe)
mw307551ca_91cc_4634_bba5_0e3ecd38cfdd R9 mwf166ad55_4ff0_49fb_95d2_b657ad7653d5 > mwee54b5b4_b8c0_41df_8dda_5b160c5e10a5

mw1a53a2cb_a3a7_40d7_ae07_4d93ad1123a3 * mwf166ad55_4ff0_49fb_95d2_b657ad7653d5 / (mw4035a2c9_3cda_467c_83cc_8f9c2902abaf + mwf166ad55_4ff0_49fb_95d2_b657ad7653d5)
mw4c9aa283_577e_4b6c_ae5a_c96f62dbbb08 R3 mw15abaa48_d7d0_4845_ae04_c573d289d495 > mw8796c919_9251_4970_8f87_0bca9ecfeb5c

mw798d0b02_925e_471b_a372_526d681cc370 * mw15abaa48_d7d0_4845_ae04_c573d289d495 / (mwd3807289_133c_4621_8087_366621f553d3 + mw15abaa48_d7d0_4845_ae04_c573d289d495)
mw4f62d07e_217b_4602_b6fe_548af112eec8 R8 mwcb834e43_dc57_45ae_9452_f4c10955caf1 > mwee54b5b4_b8c0_41df_8dda_5b160c5e10a5

mw231a5907_d1ee_4a43_83ab_abb72f19502c * mwcb834e43_dc57_45ae_9452_f4c10955caf1 / (mwaf289d12_4291_4651_8bd1_82e321e476a4 + mwcb834e43_dc57_45ae_9452_f4c10955caf1)
mw5194cffd_f75a_4c61_b60e_23d5b0fea120 R17 mw08818dfe_fb12_45cc_8c1d_d965f142d0ce = mw8796c919_9251_4970_8f87_0bca9ecfeb5c

mw2cd81e51_eb11_4e2c_b609_b2f802438a6b * mw08818dfe_fb12_45cc_8c1d_d965f142d0ce - mwff99ad6c_8951_4d58_a836_cf2d3d08ac86 * mw8796c919_9251_4970_8f87_0bca9ecfeb5c
mw55fba323_0865_4254_a6e9_09acd2b4a10f R4 mw8796c919_9251_4970_8f87_0bca9ecfeb5c > mw849ed3fd_87d9_44d2_9f3e_4d631b900d41

mw2439178f_a48f_4425_82f9_13267b917b85 * mw8796c919_9251_4970_8f87_0bca9ecfeb5c / (mw5c4edb54_cfd9_43af_b70b_e9ff1b44dc55 + mw8796c919_9251_4970_8f87_0bca9ecfeb5c)
mw79830677_2d7e_4f49_9d0b_f05fe026749f R1 mw73259e20_240e_4f3a_b2e0_9ca248658898 > mw15abaa48_d7d0_4845_ae04_c573d289d495

mwee07eca4_0806_4cc3_a6ab_9226ee79be6c * mw73259e20_240e_4f3a_b2e0_9ca248658898 / (mw8f20c25d_9700_4822_b5f9_fe243e001091 + mw73259e20_240e_4f3a_b2e0_9ca248658898)
mwa25d1a3d_bbd9_41b8_8274_236f9d67bb60 R15 mw919f8a86_e702_4b24_9cd7_adad694fcf9b > mw812f63db_4cb0_40ad_b92b_9874be969dfe

mw91e15e1e_c73e_4866_ab2b_8225a32b7610 * mw919f8a86_e702_4b24_9cd7_adad694fcf9b / (mwf5cecb8f_89f8_4fba_b39b_b517d0bef2ce + mw919f8a86_e702_4b24_9cd7_adad694fcf9b)
mwb47b4c45_fac9_49e6_a6a4_87b9050ddfbb R7 mw849ed3fd_87d9_44d2_9f3e_4d631b900d41 > mwf166ad55_4ff0_49fb_95d2_b657ad7653d5

mwba0debe9_c575_4f5a_a980_e2b6857ff053 * mw849ed3fd_87d9_44d2_9f3e_4d631b900d41 / (mwffba86ff_a560_401a_93d6_c0e30bf42c87 + mw849ed3fd_87d9_44d2_9f3e_4d631b900d41)
mwb8420f59_69c3_4707_918c_2e06bedff243 R5 mw849ed3fd_87d9_44d2_9f3e_4d631b900d41 > mwcb834e43_dc57_45ae_9452_f4c10955caf1

mw961dacfa_f443_4814_ad6c_a27c04e74268 * mw849ed3fd_87d9_44d2_9f3e_4d631b900d41 / (mw15ba24b5_7a87_479e_9be7_261b12cbdb63 + mw849ed3fd_87d9_44d2_9f3e_4d631b900d41)
mwc9170c21_608b_4bd7_b2d0_f359d045da17 R6 mwfcfaf604_14d4_47a6_b021_226d1fb5497c > mwf166ad55_4ff0_49fb_95d2_b657ad7653d5

mw9f56ecc5_c22b_4f8c_8b82_90e2a6d9e364 * mwfcfaf604_14d4_47a6_b021_226d1fb5497c / (mw18bbabcb_d229_4d91_99f1_484f2ba8f020 + mwfcfaf604_14d4_47a6_b021_226d1fb5497c)
mwd71cb6c2_6420_46b9_ab17_eedc7b0fd8dc R13 mwfcfaf604_14d4_47a6_b021_226d1fb5497c > ∅

mw5b225cdc_783f_4a15_93db_e960a2398b8e * mwfcfaf604_14d4_47a6_b021_226d1fb5497c / (mw27f524cb_75b3_401c_8533_99d6f27af654 + mwfcfaf604_14d4_47a6_b021_226d1fb5497c)
mwdd7079dc_8d70_41b7_a369_3334522cdd13 R14 mwf166ad55_4ff0_49fb_95d2_b657ad7653d5 > ∅

mwc623d82f_a94e_4460_9aed_444597a728c2 * mwfcfaf604_14d4_47a6_b021_226d1fb5497c / (mwbf296afc_5e4f_4819_8028_06b20d7af7ca + mwfcfaf604_14d4_47a6_b021_226d1fb5497c)
mwfb854977_51ea_4daa_b84e_3bcb2fcccd39 R12 mwee54b5b4_b8c0_41df_8dda_5b160c5e10a5 > ∅

mw87bb1238_3292_467e_bfe3_ff7f1e64a351 * mwee54b5b4_b8c0_41df_8dda_5b160c5e10a5 / (mw371071cd_ec20_4517_acc1_08dfdc871e87 + mwee54b5b4_b8c0_41df_8dda_5b160c5e10a5)

Global parameters

Id Value
mw15ba24b5_7a87_479e_9be7_261b12cbdb63 0.000122223738254533
mw18bbabcb_d229_4d91_99f1_484f2ba8f020 0.000203868171233541
mw1a53a2cb_a3a7_40d7_ae07_4d93ad1123a3 0.00141678261342411
mw231a5907_d1ee_4a43_83ab_abb72f19502c 0.000000412788404046025
mw2439178f_a48f_4425_82f9_13267b917b85 0.00000862083015294042
mw27f524cb_75b3_401c_8533_99d6f27af654 0.000203777063277265
mw284c519a_cc2b_4a98_99ce_5a4471af99e1 0.0000304072645117622
mw2cd81e51_eb11_4e2c_b609_b2f802438a6b 0.0005
mw3046ca21_42a2_4a4b_89c4_9d6ca3d927c5 0.171122974053956
mw371071cd_ec20_4517_acc1_08dfdc871e87 0.0000241308392167819
mw4035a2c9_3cda_467c_83cc_8f9c2902abaf 0.321125432799976
mw5b225cdc_783f_4a15_93db_e960a2398b8e 0.00000153754224136353
mw5c4edb54_cfd9_43af_b70b_e9ff1b44dc55 0.000108608492867695
mw5ffad843_5f02_419d_ba99_6e1f9b7e6b7b 0.0000899054709659885
mw798d0b02_925e_471b_a372_526d681cc370 0.000002620389955953
mw7ce1b6a3_e65e_4aaa_9c32_aeefb420f0ea 0.00000130568052867489
mw7d57aa6b_1bfb_4472_b555_919263d9eaf9 0.00000376085190209901
mw85485398_9f97_408c_bca6_90f0a8377eae 0.000796722533770371
mw87bb1238_3292_467e_bfe3_ff7f1e64a351 0.0000015662833197895
mw8f20c25d_9700_4822_b5f9_fe243e001091 0.000362894258752347
mw91e15e1e_c73e_4866_ab2b_8225a32b7610 0.000000232432741134546
mw961dacfa_f443_4814_ad6c_a27c04e74268 0.0000010780611108133
mw9f56ecc5_c22b_4f8c_8b82_90e2a6d9e364 0.00000224518521682572
mwaf289d12_4291_4651_8bd1_82e321e476a4 0.0000310498877738431
mwba0debe9_c575_4f5a_a980_e2b6857ff053 0.00000561352652271706
mwbf296afc_5e4f_4819_8028_06b20d7af7ca 0.155164586398126
mwc623d82f_a94e_4460_9aed_444597a728c2 0.00077375270429582
mwd3807289_133c_4621_8087_366621f553d3 0.0000239591245105385
mwee07eca4_0806_4cc3_a6ab_9226ee79be6c 0.00000340936490738966
mwf5cecb8f_89f8_4fba_b39b_b517d0bef2ce 0.000102326862282225
mwf7d1ff9f_1734_4232_9a96_037b31b193b0 0.000000697333029651601
mwff26437c_166b_4946_ad35_f13df6145780 0.000000555658410000431
mwff99ad6c_8951_4d58_a836_cf2d3d08ac86 0.000132810241970949
mwffba86ff_a560_401a_93d6_c0e30bf42c87 0.000227368268903121

Local parameters

Id Value Reaction

Assignment rules

Rate rules

Algebraic rules

Trigger Assignments